Enzyme: nicotinate glucosyltransferase
EC 2.4.1.196
Class: Transferases > Glycosyltransferases > Hexosyltransferases
Systematic name: UDP-glucose:nicotinate N-glucosyltransferase
Also called: uridine diphosphoglucose-nicotinate N-glucosyltransferase; UDP-glucose:nicotinic acid-N-glucosyltransferase

Reaction
- UDP-glucose + nicotinate = UDP + N-glucosylnicotinate

Reactions in KEGG
- UDP-glucose + Nicotinate <=> UDP + N-Glucosylnicotinate (R01722)

Substrates
- UDP-glucose; nicotinate

Products
- UDP; N-glucosylnicotinate

History
- EC 2.4.1.196 created 1992

References
- Upmeier B et al. Enzymatic studies on the reversible synthesis of nicotinic acid-N-glucoside in heterotrophic parsley cell suspension cultures. Z Naturforsch C: Biosci 43:835-842 (1988)
